Protein Kinase Signaling at the Crossroads of Myocyte Life and Death in Ischemic Heart Disease
Protein Kinase Signaling at the Crossroads of Myocyte Life and Death in Ischemic Heart Disease. Ronald J. Vagnozzi, et al. Drug Discov Today Ther Strateg. ;9(4):e173-e182. PMC4019409, F2

Schematic depicting the selective assembly of the necrosome/necroptosome under I/R or inflammatory (Infl.) stress. Apoptotic versus necrotic outcome is governed by the maintenance of RIP1 and RIP3 kinase levels and activity, as well as the subcellular recruitment of the RIP1/RIP3 complex to the membrane versus the cytosol and mitochondria.

Automatic matches of the figure's words to Homo sapiens gene names (unchecked): RAC1, NOX1, NOXO1, ROS1, SIRT2, FADD, TRADD
Automatic matches of the figure's words to Mus musculus gene names (unchecked): Inf1, Rac1, Nox1, Noxo1, Ros1, Sirt2, Fadd, Tradd
